# cell-cell adhesion
Organism: Homo sapiens
Source: Zhong2015, type

Members (25):
BYSL, CD2, CD226, CD24, CD33, CD40LG, CD47, CD58, CD6, CD72, CD84, CD9, CD93, CD96, CDON, KIR3DL3, KIR3DS1, PECAM1, SELE, SELL, SELP, SELPLG, SPAM1, TRO, VCAM1